Copper
Cyprinus carpio, Comparative Toxicogenomics Database, MeSH D003300

Copper results in increased expression of protein:
- ATP5F1B, KRT5, KRT6A, KRT8, RPL8, TPI1B (PMID 22480594)

Copper results in decreased expression of protein:
- DIDO1, MLRN, TPM3, TPM4 (PMID 22480594)

Copper results in increased expression of mRNA:
- GSR, SOD1 (PMID 33336380)
- MT, MT2 (PMID 12371614)

Copper results in decreased activity of protein:
- ACHE, CAT (PMID 16828738)

Copper results in decreased expression of mRNA:
- CAT, GST (PMID 33336380)

Effects on cell and tissue processes:
- Copper results in decreased sodium ion homeostasis, in Gills (PMID 33336380)
